Pak1 (MGI:MGI:1339975)
GO-CAM causal activity model. Organism: Mus musculus.

Annotated activities:
- Pak1 acts causally upstream of or within dendritic spine development [genetic interaction: PMID 23509247]
- Pak1 acts causally upstream of or within regulation of gene expression [genetic interaction: PMID 25242307]
- Pak1 acts causally upstream of or within regulation of MAPK cascade [genetic interaction: PMID 25242307]
- Pak1 acts causally upstream of or within glutamate secretion, neurotransmission [genetic interaction: PMID 25242307]
- Pak1 acts causally upstream of or within regulation of long-term synaptic potentiation [genetic interaction: PMID 25242307]
- Pak1 acts causally upstream of or within observational learning [genetic interaction: PMID 25242307]
- Pak1 acts causally upstream of or within dendrite development [direct assay: PMID 12213441]
- Pak1 acts causally upstream of or within gamma-aminobutyric acid secretion, neurotransmission [genetic interaction: PMID 25242307]
- Pak1 acts causally upstream of or within cell migration [sequence orthology: PMID 27917469]
- Pak1 acts causally upstream of or within obsolete cellular response to organic cyclic compound [direct assay: PMID 23509247]
- Pak1 acts causally upstream of or within actin cytoskeleton organization [sequence orthology: PMID 27917469]
- Pak1 acts causally upstream of or within neuromuscular junction development [genetic interaction: PMID 12165471]
- Pak1 acts causally upstream of or within amygdala development [genetic interaction: PMID 25242307]
- Pak1 acts causally upstream of or within receptor clustering [genetic interaction: PMID 12165471]
- Pak1 acts causally upstream of or within transmission of nerve impulse [genetic interaction: PMID 27583434]
- Pak1 has protein binding; input Cdc42 [physical interaction: PMID 21828338]
- Pak1 has protein kinase activity [author statement supported by traceable reference: PMID 9160885]
- Pak1 has protein serine/threonine kinase activity [sequence similarity: PMID 10352232]
- Pak1 has protein serine/threonine kinase activity; input PR:000050559; output PR:000050558 [direct assay: PMID 28408623]
Other statements:
- Pak1 (located in axon (part of CNS neuron (sensu Vertebrata); part of anterior commissure)) [direct assay: PMID 12950086]
- Pak1 (located in axon (part of CNS neuron (sensu Vertebrata); part of diencephalon internal capsule)) [direct assay: PMID 12950086]
- Pak1 (located in axon (part of olfactory nerve; part of CNS neuron (sensu Vertebrata))) [direct assay: PMID 12950086]
- Pak1 (located in cytoplasm (part of CNS neuron (sensu Vertebrata))) [direct assay: PMID 12213441]
- Pak1 (located in cytoplasm (part of epidermis)) [direct assay: PMID 12950086]
- Pak1 (located in dendrite) [direct assay: PMID 22022532]
- Pak1 (located in focal adhesion) [author statement supported by traceable reference: PMID 14580336]
- Pak1 (located in growth cone) [direct assay: PMID 11604394]
- Pak1 (located in nucleus (part of epidermis)) [direct assay: PMID 12950086]
- Pak1 (located in postsynaptic density) [direct assay: PMID 17114649]